Chaperonin-mediated protein folding (SBML model, repository LucaSforza/sbml2sim)

Organism: Homo sapiens
Publication: PMID 11868281, PMID 15519848
Annotated as: Reactome R-HSA-390466, GO:0006457

The eukaryotic chaperonin TCP-1 ring complex (TRiC/ CCT) plays an essential role in the folding of a subset of proteins prominent among which are the actins and tubulins (reviewed in Altschuler and Willison, 2008). CCT/TRiC is an example of a type II chaperonin, defined (in contrast to type I) as functioning in the absence of a cochaperonin. TriC/CCT is a multisubunit toroidal complex that forms a cylinder containing two back-to-back stacked rings enclosing a cavity where substrate folding occurs in an ATP dependent process (reviewed in Altschuler and Willison, 2008 ). CCT/TriC contains eight paralogous subunits that are conserved throughout eukaryotic organisms (Leroux and Hartl 2000; Archibald et al. 2001; Valpuesta et al. 2002). CCT-mediated folding of non-native substrate protein involves capture through hydrophobic contacts with multiple chaperonin subunits followed by transfer of the protein into the central ring cavity where it folds. Although folding is initiated within this central cavity, only 5%-20% of proteins that are released have partitioned to the native state. The remaining portion is then recaptured by other chaperonin molecules (Cowan and Lewis 2001). This cycling process may be repeated multiple times before a target protein partitions to the native state. In the cell, binding to CCT occurs via presentation of target protein bound to upstream chaperones. During translation, the emerging polypeptide chain may be transferred from the ribosome to CCT via the chaperone Prefoldin (Vainberg et al., 1998) or the Hsp70 chaperone machinery (Melville et al., 2003). While the majority of CCT substrates ultimately partition to the native state as soluble, monomeric proteins, alpha and beta tubulin are unusual in that they require additional cofactors that are required to assemble the tubulin heterodimer (Cowan and Lewis 2001).

Compartments: cytosol GO:0005829; plasma membrane GO:0005886

Species
- Partially folded G-protein beta subunit:CCT/TRiC:ADP [cytosol]: symbol species_8850538; Reactome R-HSA-8850538; UniProt P17987 TCP1; UniProt P78371 CCT2; UniProt P16520 GNB3; UniProt Q9HAV0 GNB4; UniProt Q92526 CCT6B; UniProt Q99832 CCT7; CHEBI:456216. Derived from a Reactome Complex. Here is Reactomes nested structure for this complex: (P17987, P78371, P16520, Q9HAV0, Q92526, Q99832, 8x456216, P49368, O14775, P48643, P62873, P50991, P40227, P50990, P62879). Reactome uses a nested structure for complexes, which cannot be fully represented in SBML Level 3 Version 1 core
- GNB5:(RGS7,RGS9,(RGS6,RGS11)) [plasma membrane]: symbol species_8850535; Reactome R-HSA-8850535; UniProt P49758 RGS6; UniProt O14775 GNB5; UniProt P49802 RGS7; UniProt O75916 RGS9; UniProt O94810 RGS11; Reactome R-MMU-8850535; Reactome R-RNO-8850535. Derived from a Reactome Complex. Here is Reactomes nested structure for this complex: (P49758, O14775, P49802, O75916, O94810). Reactome uses a nested structure for complexes, which cannot be fully represented in SBML Level 3 Version 1 core
- CCT/TRiC:ADP:actin [cytosol]: symbol species_390476; Reactome R-HSA-390476; UniProt Q92526 CCT6B; UniProt Q99832 CCT7; CHEBI:456216; UniProt P49368 CCT3; UniProt P48643 CCT5; UniProt P50991 CCT4; UniProt P17987 TCP1. Derived from a Reactome Complex. Here is Reactomes nested structure for this complex: (Q92526, Q99832, 8x456216, P49368, P48643, P50991, P17987, P78371, P40227, P50990, P60709). Reactome uses a nested structure for complexes, which cannot be fully represented in SBML Level 3 Version 1 core
- CCT/TRiC:ADP:non-native tubulin [cytosol]: symbol species_390501; Reactome R-HSA-390501; UniProt Q9BVA1 TUBB2B; UniProt Q9H4B7 TUBB1; UniProt P78371 CCT2; UniProt P0DPH8 TUBA3D; UniProt Q13509 TUBB3; UniProt Q9H853 TUBA4B; CHEBI:456216. Derived from a Reactome Complex. Here is Reactomes nested structure for this complex: (Q9BVA1, Q9H4B7, P78371, P0DPH8, Q13509, Q9H853, 8x456216, P48643, P68366, P40227, Q6PEY2, P68363, Q13885, P17987, Q9BUF5, Q92526, Q99832, Q9BQE3, P0DPH7, P49368, P50991, P68371, P50990, Q9NY65, P04350, Q71U36, A6NHL2). Reactome uses a nested structure for complexes, which cannot be fully represented in SBML Level 3 Version 1 core
- G-protein heterotrimer [plasma membrane]: symbol species_8850568; Reactome R-HSA-8850568; UniProt P61952 GNG11; UniProt O60262 GNG7; UniProt P29992 GNA11; UniProt P50148 GNAQ; UniProt P30679 GNA15; UniProt P50150 GNG4; UniProt P63218 GNG5. Derived from a Reactome Complex. Here is Reactomes nested structure for this complex: (P61952, O60262, P29992, P50148, P30679, P50150, P63218, P16520, Q9HAV0, P50151, O14610, O95837, P63211, Q9UK08, P62873, Q9P2W3, P63215, P59768, P62879, Q9UBI6). Reactome uses a nested structure for complexes, which cannot be fully represented in SBML Level 3 Version 1 core
- ACTB [cytosol]: symbol species_201861; UniProt P60709 ACTB; Reactome R-HSA-201861; Reactome R-MMU-2263470; Reactome R-RNO-201861; Reactome R-CFA-201861; Reactome R-BTA-201861; Reactome R-SSC-201861; Reactome R-DRE-201861. Derived from a Reactome EntityWithAccessionedSequence. This is a protein
- SPHK1 [cytosol]: symbol species_391267; UniProt Q9NYA1 SPHK1; Reactome R-HSA-391267; Reactome R-MMU-391267; Reactome R-RNO-391267; Reactome R-CFA-391267; Reactome R-BTA-391267; Reactome R-SSC-391267; Reactome R-GGA-391267. Derived from a Reactome EntityWithAccessionedSequence. This is a protein
- G-protein alpha (q/11/14/15) [plasma membrane]: symbol species_167413; Reactome R-HSA-167413; UniProt O95837 GNA14; UniProt P29992 GNA11; UniProt P50148 GNAQ; UniProt P30679 GNA15; Reactome R-MMU-167413; Reactome R-RNO-167413; Reactome R-CFA-167413. Derived from a Reactome DefinedSet. This is a list of alternative entities, any of which can perform the given function
- unfolded CCT/TRiC substrate candidates [cytosol]: symbol species_391287; Reactome R-HSA-391287; UniProt Q9BVG8 KIFC3; UniProt Q9NRD1 FBXO6; UniProt O96020 CCNE2; UniProt Q5XUX1 FBXW9; UniProt Q969U6 FBXW5; UniProt P04637 TP53; UniProt P57775 FBXW4. Derived from a Reactome CandidateSet. A list of entities, one or more of which might perform the given function
- p-S18,S19,S20,S25-PDCL:Partially folded G-protein beta 1-4:CCT/TRiC:ADP [cytosol]: symbol species_8850544; Reactome R-HSA-8850544; UniProt P17987 TCP1; UniProt P78371 CCT2; UniProt P16520 GNB3; UniProt Q9HAV0 GNB4; UniProt Q92526 CCT6B; UniProt Q99832 CCT7; CHEBI:456216. Derived from a Reactome Complex. Here is Reactomes nested structure for this complex: (P17987, P78371, P16520, Q9HAV0, Q92526, Q99832, 8x456216, P49368, P48643, P62873, P50991, P40227, P50990, P62879, Q13371). Reactome uses a nested structure for complexes, which cannot be fully represented in SBML Level 3 Version 1 core
- Unfolded G-protein beta subunit [cytosol]: symbol species_6814207; Reactome R-HSA-6814207; UniProt O14775 GNB5; UniProt P62873 GNB1; UniProt P16520 GNB3; UniProt P62879 GNB2; UniProt Q9HAV0 GNB4; Reactome R-MMU-6814207; Reactome R-RNO-6814207. Derived from a Reactome DefinedSet. This is a list of alternative entities, any of which can perform the given function
- RGS7,RGS9,(RGS6,RGS11) [plasma membrane]: symbol species_8850547; Reactome R-HSA-8850547; UniProt P49758 RGS6; UniProt P49802 RGS7; UniProt O75916 RGS9; UniProt O94810 RGS11; Reactome R-MMU-8850547; Reactome R-RNO-8850547; Reactome R-CFA-8850547. Derived from a Reactome CandidateSet. A list of entities, one or more of which might perform the given function
- ADP [cytosol]: symbol species_29370; CHEBI:456216; Reactome R-ALL-29370. Derived from a Reactome SimpleEntity. This is a small compound
- tubulin-GTP folding intermediate [cytosol]: symbol species_390457; Reactome R-HSA-390457; UniProt P68363 TUBA1B; UniProt Q9BVA1 TUBB2B; UniProt Q13885 TUBB2A; UniProt Q9H4B7 TUBB1; UniProt Q9BUF5 TUBB6; UniProt P0DPH8 TUBA3D; UniProt Q9H853 TUBA4B. Derived from a Reactome Complex. Here is Reactomes nested structure for this complex: (P68363, Q9BVA1, Q13885, Q9H4B7, Q9BUF5, P0DPH8, Q9H853, Q13509, 37565, Q9BQE3, P0DPH7, P68371, P68366, Q9NY65, Q71U36, P04350, Q6PEY2, A6NHL2). Reactome uses a nested structure for complexes, which cannot be fully represented in SBML Level 3 Version 1 core
- Prefoldin-associated actin/tubulin [cytosol]: symbol species_390460; Reactome R-HSA-390460; UniProt Q9UHV9 PFDN2; UniProt Q9BVA1 TUBB2B; UniProt Q13885 TUBB2A; UniProt Q9H4B7 TUBB1; UniProt Q99471 PFDN5; UniProt O15212 PFDN6; UniProt Q9BUF5 TUBB6. Derived from a Reactome Complex. Here is Reactomes nested structure for this complex: (Q9UHV9, Q9BVA1, Q13885, Q9H4B7, Q99471, O15212, Q9BUF5, P0DPH8, P60709, O60925, Q13509, Q9BQE3, P0DPH7, P61758, Q9NQP4, P68371, P68366, P04350, Q71U36). Reactome uses a nested structure for complexes, which cannot be fully represented in SBML Level 3 Version 1 core
- p-S18,S19,S20,S25-PDCL:G-protein beta 1-4 subunit [cytosol]: symbol species_6814420; Reactome R-HSA-6814420; UniProt P62873 GNB1; UniProt P16520 GNB3; UniProt P62879 GNB2; UniProt Q9HAV0 GNB4; UniProt Q13371 PDCL; Reactome R-MMU-6814420; Reactome R-RNO-6814420. Derived from a Reactome Complex. Here is Reactomes nested structure for this complex: (P62873, P16520, P62879, Q9HAV0, Q13371). Reactome uses a nested structure for complexes, which cannot be fully represented in SBML Level 3 Version 1 core
- unfolded actin/tubulin [cytosol]: symbol species_390445; Reactome R-HSA-390445; UniProt Q13509 TUBB3; UniProt Q9BQE3 TUBA1C; UniProt P0DPH7 TUBA3C; UniProt Q9BVA1 TUBB2B; UniProt Q13885 TUBB2A; UniProt Q9H4B7 TUBB1; UniProt P68371 TUBB4B. Derived from a Reactome DefinedSet. This is a list of alternative entities, any of which can perform the given function
- CCT/TRiC:ADP:Sphingosine kinase 1 [cytosol]: symbol species_391256; Reactome R-HSA-391256; UniProt Q92526 CCT6B; UniProt Q99832 CCT7; CHEBI:456216; UniProt P49368 CCT3; UniProt Q9NYA1 SPHK1; UniProt P48643 CCT5; UniProt P50991 CCT4. Derived from a Reactome Complex. Here is Reactomes nested structure for this complex: (Q92526, Q99832, 8x456216, P49368, Q9NYA1, P48643, P50991, P17987, P78371, P40227, P50990). Reactome uses a nested structure for complexes, which cannot be fully represented in SBML Level 3 Version 1 core
- actin/tubulin-bound CCT/TRiC:ADP [cytosol]: symbol species_390495; Reactome R-HSA-390495; UniProt Q9BVA1 TUBB2B; UniProt Q13885 TUBB2A; UniProt Q9H4B7 TUBB1; UniProt P17987 TCP1; UniProt P78371 CCT2; UniProt Q9BUF5 TUBB6; UniProt P0DPH8 TUBA3D. Derived from a Reactome Complex. Here is Reactomes nested structure for this complex: (Q9BVA1, Q13885, Q9H4B7, P17987, P78371, Q9BUF5, P0DPH8, P60709, Q13509, Q92526, Q99832, Q9BQE3, P0DPH7, 8x456216, P49368, P48643, P50991, P68371, P68366, P40227, P50990, P04350, Q71U36). Reactome uses a nested structure for complexes, which cannot be fully represented in SBML Level 3 Version 1 core
- Prefoldin [cytosol]: symbol species_390452; Reactome R-HSA-390452; UniProt Q9UHV9 PFDN2; UniProt P61758 VBP1; UniProt Q9NQP4 PFDN4; UniProt Q99471 PFDN5; UniProt O15212 PFDN6; UniProt O60925 PFDN1. Derived from a Reactome Complex. Here is Reactomes nested structure for this complex: (Q9UHV9, P61758, Q9NQP4, Q99471, O15212, O60925). Reactome uses a nested structure for complexes, which cannot be fully represented in SBML Level 3 Version 1 core
- CCT/TRiC:ATP:actin [cytosol]: symbol species_390499; Reactome R-HSA-390499; UniProt Q92526 CCT6B; UniProt Q99832 CCT7; UniProt P49368 CCT3; UniProt P48643 CCT5; UniProt P50991 CCT4; UniProt P17987 TCP1; UniProt P78371 CCT2. Derived from a Reactome Complex. Here is Reactomes nested structure for this complex: (Q92526, Q99832, P49368, P48643, P50991, P17987, P78371, P40227, P50990, 8x30616, P60709). Reactome uses a nested structure for complexes, which cannot be fully represented in SBML Level 3 Version 1 core
- CCT/TRiC:ADP [cytosol]: symbol species_390455; Reactome R-HSA-390455; UniProt Q92526 CCT6B; UniProt Q99832 CCT7; CHEBI:456216; UniProt P49368 CCT3; UniProt P48643 CCT5; UniProt P50991 CCT4; UniProt P17987 TCP1. Derived from a Reactome Complex. Here is Reactomes nested structure for this complex: (Q92526, Q99832, 8x456216, P49368, P48643, P50991, P17987, P78371, P40227, P50990). Reactome uses a nested structure for complexes, which cannot be fully represented in SBML Level 3 Version 1 core
- p-S18,S19,S20,S25-PDCL:Partially folded GNB5:CCT/TRiC:ADP [cytosol]: symbol species_8850528; Reactome R-HSA-8850528; UniProt Q92526 CCT6B; UniProt Q99832 CCT7; CHEBI:456216; UniProt P49368 CCT3; UniProt O14775 GNB5; UniProt P48643 CCT5; UniProt P50991 CCT4. Derived from a Reactome Complex. Here is Reactomes nested structure for this complex: (Q92526, Q99832, 8x456216, P49368, O14775, P48643, P50991, P17987, P78371, P40227, P50990, Q13371). Reactome uses a nested structure for complexes, which cannot be fully represented in SBML Level 3 Version 1 core
- G-protein gamma subunit [plasma membrane]: symbol species_167442; Reactome R-HSA-167442; UniProt P50151 GNG10; UniProt O14610 GNGT2; UniProt P61952 GNG11; UniProt O60262 GNG7; UniProt P63211 GNGT1; UniProt Q9UK08 GNG8; UniProt P50150 GNG4. Derived from a Reactome CandidateSet. A list of entities, one or more of which might perform the given function
- p-S18,S19,S20,S25-PDCL:Partially folded G-protein beta subunit:CCT/TRiC:ADP [cytosol]: symbol species_6814234; Reactome R-HSA-6814234; UniProt P17987 TCP1; UniProt P78371 CCT2; UniProt P16520 GNB3; UniProt Q9HAV0 GNB4; UniProt Q92526 CCT6B; UniProt Q99832 CCT7; CHEBI:456216. Derived from a Reactome Complex. Here is Reactomes nested structure for this complex: (P17987, P78371, P16520, Q9HAV0, Q92526, Q99832, 8x456216, P49368, O14775, P48643, P62873, P50991, P40227, P50990, P62879, Q13371). Reactome uses a nested structure for complexes, which cannot be fully represented in SBML Level 3 Version 1 core
- CCT/TRiC:substrate complex [cytosol]: symbol species_390481; Reactome R-HSA-390481; UniProt Q9BVG8 KIFC3; UniProt Q9NRD1 FBXO6; UniProt O96020 CCNE2; UniProt Q5XUX1 FBXW9; UniProt P78371 CCT2; UniProt Q969U6 FBXW5; UniProt P04637 TP53. Derived from a Reactome Complex. Here is Reactomes nested structure for this complex: (Q9BVG8, Q9NRD1, O96020, Q5XUX1, P78371, Q969U6, P04637, P57775, P61962, P40763, Q86WA8, 8x456216, P48643, Q969H0, P40227, Q9Y2T2, Q9BUR4, Q9Y6D5, O95302, O14556, Q5XX13, P17987, Q9UKT8, P04062, Q15477, P24864, Q92526, Q99832, O15379, Q9H0D6, P49368, O00567, Q9UKT7, Q9UKT5, P50991, Q9H1H9, P50990, P51784, Q9UKA1). Reactome uses a nested structure for complexes, which cannot be fully represented in SBML Level 3 Version 1 core
- Pi [cytosol]: symbol species_29372; CHEBI:43474; Reactome R-ALL-29372. Derived from a Reactome SimpleEntity. This is a small compound
- CCT/TRiC:ATP:unfolded tubulin complex [cytosol]: symbol species_390446; Reactome R-HSA-390446; UniProt Q9BVA1 TUBB2B; UniProt Q9H4B7 TUBB1; UniProt P78371 CCT2; CHEBI:30616; UniProt P0DPH8 TUBA3D; UniProt Q13509 TUBB3; UniProt Q9H853 TUBA4B. Derived from a Reactome Complex. Here is Reactomes nested structure for this complex: (Q9BVA1, Q9H4B7, P78371, 8x30616, P0DPH8, Q13509, Q9H853, P48643, P40227, P68366, Q6PEY2, P68363, Q13885, P17987, Q9BUF5, Q92526, Q99832, Q9BQE3, P0DPH7, P49368, P50991, P68371, P50990, Q9NY65, P04350, Q71U36, A6NHL2). Reactome uses a nested structure for complexes, which cannot be fully represented in SBML Level 3 Version 1 core
- p-S18,S19,S20,S25-PDCL:G-protein beta 1-4:gamma complex [plasma membrane]: symbol species_8850558; Reactome R-HSA-8850558; UniProt P61952 GNG11; UniProt O60262 GNG7; UniProt P50150 GNG4; UniProt P16520 GNB3; UniProt P63218 GNG5; UniProt Q9HAV0 GNB4; UniProt P50151 GNG10. Derived from a Reactome Complex. Here is Reactomes nested structure for this complex: (P61952, O60262, P50150, P16520, P63218, Q9HAV0, P50151, O14610, P63211, Q9UK08, P62873, Q9P2W3, P63215, P59768, P62879, Q9UBI6, Q13371). Reactome uses a nested structure for complexes, which cannot be fully represented in SBML Level 3 Version 1 core
- Unfolded G-protein beta subunit:CCT/TRiC:ATP [cytosol]: symbol species_8850545; Reactome R-HSA-8850545; UniProt P17987 TCP1; UniProt P78371 CCT2; UniProt P16520 GNB3; CHEBI:30616; UniProt Q9HAV0 GNB4; UniProt Q92526 CCT6B; UniProt Q99832 CCT7. Derived from a Reactome Complex. Here is Reactomes nested structure for this complex: (P17987, P78371, P16520, 8x30616, Q9HAV0, Q92526, Q99832, P49368, O14775, P48643, P62873, P50991, P40227, P50990, P62879). Reactome uses a nested structure for complexes, which cannot be fully represented in SBML Level 3 Version 1 core
- RGS7,RGS9,(RGS6,RGS11):GNB5:CCT/TRiC:ADP [plasma membrane]: symbol species_8850537; Reactome R-HSA-8850537; UniProt P49758 RGS6; UniProt P17987 TCP1; UniProt P78371 CCT2; UniProt O75916 RGS9; UniProt O94810 RGS11; UniProt Q92526 CCT6B; UniProt Q99832 CCT7. Derived from a Reactome Complex. Here is Reactomes nested structure for this complex: (P49758, P17987, P78371, O75916, O94810, Q92526, Q99832, 8x456216, P49368, O14775, P48643, P50991, P49802, P40227, P50990). Reactome uses a nested structure for complexes, which cannot be fully represented in SBML Level 3 Version 1 core
- ATP [cytosol]: symbol species_113592; CHEBI:30616; Reactome R-ALL-113592. Derived from a Reactome SimpleEntity. This is a small compound
- p-S18,S19,S20,S25-PDCL [cytosol]: symbol species_6814228; UniProt Q13371 PDCL; Reactome R-HSA-6814228; Reactome R-MMU-6814228; Reactome R-RNO-6814228; Reactome R-CFA-6814228; Reactome R-BTA-6814228; Reactome R-SSC-6814228; Reactome R-DRE-6814228. Derived from a Reactome EntityWithAccessionedSequence. This is a protein
- GTP [cytosol]: symbol species_29438; CHEBI:37565; Reactome R-ALL-29438. Derived from a Reactome SimpleEntity. This is a small compound
- Unfolded G-protein beta subunit:CCT/TRiC:ADP [cytosol]: symbol species_6814211; Reactome R-HSA-6814211; UniProt P17987 TCP1; UniProt P78371 CCT2; UniProt P16520 GNB3; UniProt Q9HAV0 GNB4; UniProt Q92526 CCT6B; UniProt Q99832 CCT7; CHEBI:456216. Derived from a Reactome Complex. Here is Reactomes nested structure for this complex: (P17987, P78371, P16520, Q9HAV0, Q92526, Q99832, 8x456216, P49368, O14775, P48643, P62873, P50991, P40227, P50990, P62879). Reactome uses a nested structure for complexes, which cannot be fully represented in SBML Level 3 Version 1 core
- Casein kinase II [cytosol]: symbol species_201711; Reactome R-HSA-201711; UniProt P68400 CSNK2A1; UniProt P19784 CSNK2A2; UniProt P67870 CSNK2B; Reactome R-MMU-201711; Reactome R-RNO-201711; Reactome R-CFA-201711; Reactome R-BTA-201711. Derived from a Reactome Complex. Here is Reactomes nested structure for this complex: (6xP68400, 6xP19784, 2xP67870). Reactome uses a nested structure for complexes, which cannot be fully represented in SBML Level 3 Version 1 core
- PDCL [cytosol]: symbol species_6813727; UniProt Q13371 PDCL; Reactome R-HSA-6813727; Reactome R-MMU-6813727; Reactome R-RNO-6813727; Reactome R-CFA-6813727; Reactome R-BTA-6813727; Reactome R-SSC-6813727; Reactome R-XTR-6813727. Derived from a Reactome EntityWithAccessionedSequence. This is a protein
- GNB5:CCT/TRiC:ADP [cytosol]: symbol species_8850533; Reactome R-HSA-8850533; UniProt Q92526 CCT6B; UniProt Q99832 CCT7; CHEBI:456216; UniProt P49368 CCT3; UniProt O14775 GNB5; UniProt P48643 CCT5; UniProt P50991 CCT4. Derived from a Reactome Complex. Here is Reactomes nested structure for this complex: (Q92526, Q99832, 8x456216, P49368, O14775, P48643, P50991, P17987, P78371, P40227, P50990). Reactome uses a nested structure for complexes, which cannot be fully represented in SBML Level 3 Version 1 core

Reactions
1. RGS proteins bind GNB5 and CCT/TRiC: RGS7,RGS9,(RGS6,RGS11) [plasma membrane] + GNB5:CCT/TRiC:ADP [cytosol] => RGS7,RGS9,(RGS6,RGS11):GNB5:CCT/TRiC:ADP [plasma membrane]
   Reactome R-HSA-8850529, PMID 19376773, PMID 25659125
   RGS proteins RGS7, RGS9 and, probably RGS6 and RGS11, bind to folded G-protein beta 5 subunit (GNB5) associated with the CCT/TRiC chaperonin. A RGS protein can associate with GNB5 and CCT/TRiC only after PDCL (PhLP1) is released as PDCL and RGS protein interact with overlapping regions of GNB5 (Howlett et al. 2009, Tracy et al. 2015).
2. G-protein alpha releases G-protein heterotrimer from PDCL : p-S18,S19,S20,S25-PDCL:G-protein beta 1-4:gamma complex [plasma membrane] + G-protein alpha (q/11/14/15) [plasma membrane] => p-S18,S19,S20,S25-PDCL [cytosol] + G-protein heterotrimer [plasma membrane]
   Reactome R-HSA-8850560, PMID 15889144, PMID 25675501
   G-protein alpha associates with G-protein beta:gamma dimers bound to PDCL (PhLP1), resulting in release of the G-protein heterotrimer from PDCL co-chaperone (Lukov et al. 2005, Plimpton et al. 2015).
3. Exchange of ADP for ATP in CCT/TriC:actin complex: CCT/TRiC:ADP:actin [cytosol] + 8 ATP [cytosol] => CCT/TRiC:ATP:actin [cytosol] + 8 ADP [cytosol]
   Reactome R-HSA-390459, PMID 9153422, PMID 7909354
   The interaction between CCT and unfolded target proteins is thought to occur when CCT is in its ADP-bound state. ADP is then exchanged for ATP in CCT.
4. CK2 phosphorylates PDCL: 4 ATP [cytosol] + PDCL [cytosol] => 4 ADP [cytosol] + p-S18,S19,S20,S25-PDCL [cytosol]
   catalyst: Casein kinase II [cytosol]
   Reactome R-HSA-6814409, GO:0004674, EC 2.7.11.1, EC 2.7.11.28, EC 2.7.11.29, EC 2.7.11.3, EC 2.7.11.9, PMID 16717095, PMID 15889144
   The casein kinase II (CK2) complex phosphorylates PDCL (PhLP1) at the N-terminal serine residues S18, S19, S20 and S25. The phosphorylation at S20 is the most critical for PDCL-mediated folding of the G-protein beta subunit (Lukov et al. 2005, Lukov et al. 2006).
5. Hydrolysis of ATP and release of tubulin folding intermediate from CCT/TriC: GTP [cytosol] + CCT/TRiC:ATP:unfolded tubulin complex [cytosol] => CCT/TRiC:ADP [cytosol] + tubulin-GTP folding intermediate [cytosol] + 8 Pi [cytosol]
   Reactome R-HSA-389954, PMID 12732144
   Group II chaperonins enclose substrate proteins following substrate binding through the formation of a "built- in" lid over the central cavity. Upon ATP binding, lid formation is triggered by the transition state of ATP hydrolysis (Meyer, et al., 2003). In the case of CCT-mediated tubulin folding, one or more rounds of ATP hydrolysis are likely required before the association of non-exchangeable GTP with chaperonin-bound alpha tubulin.
6. TRiC/CCT binds unfolded G-protein beta subunit: Unfolded G-protein beta subunit [cytosol] + CCT/TRiC:ADP [cytosol] => Unfolded G-protein beta subunit:CCT/TRiC:ADP [cytosol]
   Reactome R-HSA-6814119, PMID 25675501, PMID 16702223
   The TRiC/CCT chaperonin complex binds nascent, unfolded, G-protein beta subunit (GNB1, GNB2, GNB3, GNB4 or GNB5) (Wells et al. 2006). G-beta reaches a near-native state in the folding cavity of TRiC, except that TRiC cannot mediate the folding of the seven-bladed beta propeller of the G-protein beta to a stable conformation (Plimpton et al. 2015).
7. PDCL promotes G-protein beta 5 folding: p-S18,S19,S20,S25-PDCL:Partially folded GNB5:CCT/TRiC:ADP [cytosol] => p-S18,S19,S20,S25-PDCL [cytosol] + GNB5:CCT/TRiC:ADP [cytosol]
   Reactome R-HSA-8850534, PMID 19376773
   PDCL (PhLP1) increases stability of the G-protein beta 5 subunit (GNB5), presumably by assisting with the proper folding of GNB5, but does not release folded GNB5 from the TRiC/CCT chaperonin (Howlett et al. 2009).
8. ATP hydrolysis promotes folding of G-protein beta by TRiC/CCT: Unfolded G-protein beta subunit:CCT/TRiC:ATP [cytosol] => Partially folded G-protein beta subunit:CCT/TRiC:ADP [cytosol] + Pi [cytosol]
   Reactome R-HSA-6814120, PMID 25675501, PMID 16717095, PMID 15889144
   In an ATP-dependent process, G-beta reaches a near-native state in the folding cavity of TRiC, except that TRiC cannot mediate the folding of the seven-bladed beta propeller of the G-protein beta to a stable conformation (Plimpton et al. 2015).
9. Hydrolysis of ATP and release of folded actin from CCT/TriC: CCT/TRiC:ATP:actin [cytosol] => CCT/TRiC:ADP [cytosol] + ACTB [cytosol] + 8 Pi [cytosol]
   Reactome R-HSA-390453, PMID 1351421, PMID 12732144
   TriC/CCT-mediated beta-actin folding involves rapid ATP-independent formation of a binary complex, followed by a slower ATP-dependent release of the native product (Gao et al., 1992). Group II chaperonins enclose substrate proteins following substrate binding through the formation of a "built- in" lid over the central cavity. Upon ATP binding, lid formation is triggered by the transition state of ATP hydrolysis (Meyer, et al., 2003).
10. ADP is exchanged for ATP in the (ADP:CCT/TriC):tubulin complex: CCT/TRiC:ADP:non-native tubulin [cytosol] + 8 ATP [cytosol] => 8 ADP [cytosol] + CCT/TRiC:ATP:unfolded tubulin complex [cytosol]
   Reactome R-HSA-389961, PMID 9153422, PMID 7909354
   The interaction between CCT and unfolded target proteins is thought to occur when CCT is in its ADP-bound state. ADP is then exchanged for ATP in CCT.
11. ATP binds G-protein beta associated TRiC/CCT: ATP [cytosol] + Unfolded G-protein beta subunit:CCT/TRiC:ADP [cytosol] => Unfolded G-protein beta subunit:CCT/TRiC:ATP [cytosol] + ADP [cytosol]
   Reactome R-HSA-6814124, PMID 9153422
   Based on structural studies of the TRiC/CCT chaperonin complex, the exchange of ADP for ATP enables conformational change of the chaperonin complex needed for folding of substrate proteins. It is assumed that TRiC/CCT-mediated folding of the G-protein beta subunit follows this universal pattern of TRiC/CCT functioning (Melki et al. 1997).
12. PDCL promotes formation of G-beta:G-gamma heterodimers: p-S18,S19,S20,S25-PDCL:G-protein beta 1-4 subunit [cytosol] + G-protein gamma subunit [plasma membrane] => p-S18,S19,S20,S25-PDCL:G-protein beta 1-4:gamma complex [plasma membrane]
   Reactome R-HSA-6814418, PMID 16717095, PMID 15889144, PMID 23637185, PMID 25675501
   G-protein gamma subunit binds folded G-protein beta subunits 1-4 associated with PDCL (PhLP1) after release from TRiC/CCT, resulting in formation of the G-protein beta:gamma complex (Lukov et al. 2006, Plimpton et al. 2015). In Pdcl-depleted mouse rods, G-protein beta:gamma dimer formation is decreased 50-fold, leading to 10-fold reduction in light sensitivity (Lai et al. 2013).
13. PDCL binds G-protein beta and TRiC/CCT: Partially folded G-protein beta subunit:CCT/TRiC:ADP [cytosol] + p-S18,S19,S20,S25-PDCL [cytosol] => p-S18,S19,S20,S25-PDCL:Partially folded G-protein beta subunit:CCT/TRiC:ADP [cytosol]
   Reactome R-HSA-6814121, PMID 25675501, PMID 16717095, PMID 15889144
   PDCL (PhLP1), phosphorylated by the casein kinase II complex (CK2), simultaneously binds to the unfolded G-protein beta subunit and the TRiC/CCT chaperonin (Lukov et al. 2005, Lukov et al. 2006, Plimpton et al. 2015). Phosphorylation is not a prerequisite for PDCL binding to TRiC/CCT and the unfolded G-protein beta, but is necessary for PDCL-mediated release of folded G-protein beta from TRiC/CCT (Lukov et al. 2006).
14. PDCL releases folded G-beta from TRiC/CCT: p-S18,S19,S20,S25-PDCL:Partially folded G-protein beta 1-4:CCT/TRiC:ADP [cytosol] => CCT/TRiC:ADP [cytosol] + p-S18,S19,S20,S25-PDCL:G-protein beta 1-4 subunit [cytosol]
   Reactome R-HSA-8850527, PMID 16717095, PMID 15889144, PMID 19376773, PMID 25675501
   PDCL (PhLP1) enables completion of folding of G-protein beta subunits 1-4 (GNB1, GNB2, GNB3 and GNB4) by the TRiC/CCT chaperonin, resulting in the release of dimers of PDCL and folded G-protein beta 1-4 (Lukov et al. 2005, Lukov et al. 2006, Howlett et al. 2009, Plimpton et al. 2015).
15. Release of GNB5:RGS dimers from CCT/TRiC: RGS7,RGS9,(RGS6,RGS11):GNB5:CCT/TRiC:ADP [plasma membrane] => CCT/TRiC:ADP [cytosol] + GNB5:(RGS7,RGS9,(RGS6,RGS11)) [plasma membrane]
   Reactome R-HSA-8850539, PMID 19376773, PMID 25659125
   Dimers of folded G-protein beta 5 subunit (GNB5) and a RGS protein RGS7, RSG9, and probably RGS6 or RGS11, are released from the CCT/TRiC chaperonin complex (Howlett et al. 2009, Tracy et al. 2015).
16. Association of CCT/TriC with sphingosine kinase 1: CCT/TRiC:ADP [cytosol] + SPHK1 [cytosol] => CCT/TRiC:ADP:Sphingosine kinase 1 [cytosol]
   Reactome R-HSA-391266, PMID 18775504
   CCT/TRiC facilitates folding of newly translated SK1 into its mature active form (Zebol et al., 2008)
17. unfolded actin/tubulin associates with prefoldin: unfolded actin/tubulin [cytosol] + Prefoldin [cytosol] => Prefoldin-associated actin/tubulin [cytosol]
   Reactome R-HSA-389980, PMID 10209023
   During the synthesis of actin and tubulin, the nascent ribosome-associated chains bind to the heteromeric chaperone protein, prefoldin (PFD) (Hansen et al., 1999).
18. Actin/tubulin:prefoldin complex associates with CCT/TriC: CCT/TRiC:ADP [cytosol] + Prefoldin-associated actin/tubulin [cytosol] => actin/tubulin-bound CCT/TRiC:ADP [cytosol] + Prefoldin [cytosol]
   Reactome R-HSA-389970, PMID 8104191
   Unfolded actins and tubulins compete efficiently for binding to TriC/CCT and their chaperonin binding sites appear to be at least in part overlapping (Melki et al., 1993).
19. Association of CCT/TriC with other substrates during biosynthesis (unknown chaperone): CCT/TRiC:ADP [cytosol] + unfolded CCT/TRiC substrate candidates [cytosol] => CCT/TRiC:substrate complex [cytosol]
   Reactome R-HSA-390470, PMID 19011634, PMID 12502735, PMID 21098288, PMID 21995946, PMID 23747015, PMID 24756126
   A combination of proteomic and bioinformatics analyses of TRiC substrates has revealed that they have complex topologies that are slow folding and aggregation prone (Yam et al., 2008). These substrates are also enriched in proteins that belong to oligomeric assemblies suggesting that TRiC plays a role in promoting complex assembly (Yam et al., 2008). Two possible mechanisms describing the role of TriC have been suggested (Yam et al., 2008). The processes of TRiC-mediated folding and assembly could be directly coupled, or TRiC could fold monomeric subunits and hold them in an assembly-competent state until they associate with the appropriate partner subunits. The complete list of TriC subsrates is not yet known. Many of its substrates that are targeted during biosynthesis are conserved betw